EXT1 (exostosin 1)
Signalling relations curated in SPIKE. Organism: Homo sapiens.

- Interacts with: EXT2 (IP) [PMID 16189514]; OSTF1 (Y2H) [PMID 17145710, 17353931]; CNTF (Y2H) [PMID 17145710, 17353931]; MYH1 (Y2H) [PMID 17145710]